Reaction: beta-D-galactosyl-(1->3)-N-acetyl-alpha-D-galactosaminyl group (CHEBI:16117) + CMP-N-acetyl-beta-neuraminate(2-) (CHEBI:57812) => alpha-N-acetylneuraminyl-2,3-beta-D-galactosyl-1,3-N-acetyl-alpha-D-galactosaminyl group(1-) (CHEBI:60068) + cytidine 5'-monophosphate(2-) (CHEBI:60377) + hydron (CHEBI:15378)

Catalytic residues:
- Tyr269 (Tyr269 in PDB 2wml chain A, CATH 3.90.1480.20): hydrogen bond acceptor, steric role
- His319 (His319 in PDB 2wml chain A, CATH 3.90.1480.20): activator, hydrogen bond acceptor, hydrogen bond donor, proton acceptor, proton donor

Mechanism proposal 1 (rating 3 of 3): His319 activates the hydroxyl of the acceptor group towards nucleophilic attack at the donor sugar (Sn2 reaction). Since the active site has little access to solvent, presumably to reduce unwanted hydrolysis of the substrates or products, it has been inferred that the proton is reincorporated into the products rather than remaining in the active site [PMID:19820709, PMID:21098518].
Step 1. His319 activates the hydroxyl of the acceptor group towards nucleophilic attack at the donor sugar.
Step 2. It is unclear how the starting state of the histidine is regenerated. Most likely, the leaving CMP abstracts the proton.
Chemical components: inferred reaction step, overall product formed, bimolecular nucleophilic substitution, native state of enzyme regenerated, proton transfer, overall reactant used, rate-determining step
References: (PMID:16946071); (PMID:19820709); (PMID:21098518); (PMID:19824695); (PMID:27975143)

The enzyme is beta-galactoside alpha-2,3-sialyltransferase (EC 2.4.99.4), M-CSA entry 340. Reference protein: ST3GAL1 (Q02745) of Sus scrofa (Pig).
Glycosyltransferase enzymes perform the sialyation of glycojonguates, molecules which have vital roles in cell recognition, adhesion and immunogenicity. The subset of sialyl-transferases (ST) catalyse the transfer of the sialic acid moiety from a cytidine-5'-monophosphate-N-acyl neuraminic acid donor to various acceptor glyco-conjuates terminating in either galactose, N-acetyl-galactosamine or another sialic acid. The enzyme annotated here, ST3Gal-I, catalyses the displacement reaction between CMP-N-acetylneuraminate and beta-D-Galactosyl-1,3-N-acetyl-alpha-D-galactosaminyl and is a member of the glycosyl transferase family 29. Bacterial sialytransferase enzymes contain a DXD domain which binds two divalent cations that are essential for catalysis. No such domain is present in the mammalian homologues, and the activity of these enzymes is found not to be dependent upon the presence of metal cofactors [PMID:19820709]. While the glycosyltransferase-catalysed reactions had been assumed to be uni-directional, the narrow difference in favourability for glycoside formation has been exploited to synthesise rare NDP-sugar products [PMID:16946071].
